SYO1 (SGD:S000002221)
Organism: Saccharomyces cerevisiae S288C
Type: Gene Ontology causal activity model

Annotated activities:
- SYO1 acts in ribosomal large subunit biogenesis [mutant phenotype: PMID 19806183]
- SYO1 acts in protein import into nucleus [genetic interaction: PMID 23118189]
- SYO1 has unfolded protein holdase activity; primary input RPL5 [direct assay: PMID 26112308]
Other statements:
- SYO1 (located in cytoplasm) [high throughput direct assay: PMID 14562095]
- SYO1 (located in nucleus) [high throughput direct assay: PMID 14562095]